The Synthetic Channel-forming (LSSLLSL)3-CONH2 Peptide (LS21) Family (TC 1.D.113)
============================================================

Transporter Classification Database family. Class 1: Channels/Pores; subclass 1.D: Non-Ribosomally Synthesized Channels.

The Synthetic Channel-forming (LSSLLSL)3-CONH2 Peptide (LS21) Family

Ion channel proteins are composed of bundles of alpha-helices that associate to allow ion-conduction. Three model peptides containing only leucine and serine residues were synthesized. A 21-residue peptide, H2N-(Leu-Ser-Ser-Leu-Leu-Ser-Leu)3-CONH2, LS21, is a membrane-spanning amphiphilic α-helix that formed well-defined ion channels with ion permeabilities and lifetime characteristics resembling those of the acetylcholine receptor. In contrast, a 14-residue version of this peptide, LS14, which is too short to span the phospolipid bilayer as an α-helix, failed to form stable channels. A third peptide, H2N-(Leu-Ser-Leu-Leu-Leu-Ser-Leu)3-CONH2, in which one serine per heptad repeat was replaced by leucine, produced proton-selective channels (Lear et al. 1988).

Proton-decoupled 15N solid-state NMR spectroscopy indicated that LS21 preferentially aligns parallel to the membrane surface as expected from its amphipathic helical structure, although a transmembrane H+-conducting orientation can also be assumed. An equilibrium exists between in-plane and transmembrane-oriented helix configurations where the transmembrane and surface-oriented peptide fractions are in slow exchange (Sudheendra and Bechinger 2005). Similar topological equilibria are observed when the N-terminus of the LS21 peptide is acetylated. The channels observed are possibly formed by hexameric transmembrane helical bundles, but the shorter peptide (Leu-Ser-Ser-Leu-Leu-Ser-Leu)2-CONH2 is oriented parallel to the membrane surface under all conditions tested. This peptide exhibits erratic conductance changes when investigated by electrophysiological methods, probably because it is too short to span the lipid bilayer.